MNXR154327: Acyl-CoA dehydrogenase (10:1(4Z))

Reaction: (2E,4Z)-decadienoyl-CoA + FADH2 = cis-dec-4-enoyl-CoA + FAD
Not balanced or not checked.

The same reaction in each source database:
- BiGG ACOADH101_4Z_m (Acyl-CoA dehydrogenase (10:1(4Z))): Flavin adenine dinucleotide reduced + (2E,4Z)-decadienoyl-CoA = Flavin adenine dinucleotide oxidized + (4Z)-decenoyl-CoA
- BiGG ACOAOX101_4Z_x (Acyl-CoA oxidase (10:1(4Z))): Flavin adenine dinucleotide reduced + (2E,4Z)-decadienoyl-CoA = Flavin adenine dinucleotide oxidized + (4Z)-decenoyl-CoA
